Candidate Homo sapiens genes, from OCR of the figure and alias matching: GIP, PC, CIT, MAL

Caption: Metabolomic map of flor yeast gluconic acid consumption. Metabolites quantified are represented in red. SGD YeastPathways and KEGG PATHWAY Database—GenomeNet have been used for pathways and gPDB-CCD, SGD, Sigma Aldrich and CHEBI abbreviations have been used for metabolites labelling: 1,3PG: 3-Phospho-d-glyceroyl phosphate; 1,5RP: 5-phospho-alpha-d-ribose 1-diphosphate; 2PG: 2-phosphoglycerate; 3PG: 3-phosphoglycerate; 3PPYR: 3-phosphonooxypyruvate; 5RP: ribulose 5-phosphate; 5SP: xylulose 5-phosphate; 6PG: 6-phospho-d-gluconate; αG6P: alpha-d-Glucose 6-phosphate; αRP1: alpha-d-ribose 1-phosphate; βG6P: beta-d-glucose 6-phosphate; AACO: Acetoacetyl-CoA; ACO: acetyl-CoA; AG: 1-Acylglycerol; AGP: 1-Acyl-sn-glycerol 3-phosphate; AGPC: a 1-acyl-sn-glycero-3-phosphocholine; AKG: 2-oxoglutarate; ASP: l-aspartate; ASP4P: l-aspartyl-4-phosphate; ASPSA: l-aspartyl-4-phosphate; l-aspartate 4-semialdehyde; CIS-ACO: cis-aconitase; CIT: citrate; DG: 1,2-Diacyl-sn-glycerol; DGP: a 1,2-diacyl-sn-glycerol 3-phosphate; DHAP: dihydroxyacetone phosphate; E4P: erythrose 4-phosphate; F6P: fructose 6-phosphate; FBP: fructose 1,6-bisphosphate; FUM: fumarate; G1P: glucose 1-phosphate; G3H: glyceraldehyde 3-phosphate; GCO: gluconic acid; GL6P: d-glucono-1,5-lactone 6-phosphate; GLY: glycine; GLYC: glycolate; GOA: glyoxylate; GOL: glycerol; GOL1P: glycerol 1 phosphate; GOL3P: glycerol 3-phosphate; HSE: l-homoserine; I22: sedoheptulose 7-phosphate; I-CIT: isocitrate; MAL: malate; OAA: oxalacetate; OAS: oxalasuccinate; PC: phosphatidylcholine; PEP: phosphoenolpyruvate; PHSE: O-phospho-l-homoserine; PSER: O-phospho-l-serine; PYR: pyruvate; RIB: d-ribose; RP5: ribose 5-phosphate; SCA: succinyl-CoA; SER: serine; SUC: succinate; TAGOL: triacylglycerol; THR: threonine.
Paper: Metabolic Changes by Wine Flor-Yeasts with Gluconic Acid as the Sole Carbon Source. Minami Ogawa, et al. Metabolites. 2021 Mar;11(3):150. PMC8001445, F4
Pathway figure: Metabolomic map of flor yeast gluconic acid consumption
